2,4,4',5-tetrachlorobiphenyl
Mus musculus, Comparative Toxicogenomics Database, MeSH C541132

2,4,4',5-tetrachlorobiphenyl results in increased activity of protein:
- Ahr (PMID 25654323)
- Casp9 (PMID 19362103)

2,4,4',5-tetrachlorobiphenyl affects the activity of protein:
- Casp3, Casp7 (PMID 19362103)

2,4,4',5-tetrachlorobiphenyl affects the expression of protein:
- Gnrh1 (PMID 19362103)

Interactions in context:
- [2,4,5,2',4',5'-hexachlorobiphenyl co-treated with 2,4,4',5-tetrachlorobiphenyl co-treated with 2,3',4,4',5-pentachlorobiphenyl] affects the expression of GNRH1 protein (PMID 19362103)
- Fulvestrant affects the reaction [2,4,4',5-tetrachlorobiphenyl affects the expression of GNRH1 protein] (PMID 19362103)
